CP 154526
organism not stated, Comparative Toxicogenomics Database, MeSH C101628

Interactions in context:
- CP 154526 binds to and results in decreased activity of CRHR1 protein (PMID 11027923, 11275000, 11641109)
